MNXR172786: reaction in the MetaNetX namespace

Reaction: Arabitol + NADP(+) = 2,3,4,5-tetrahydroxypentanal + NADPH
Not balanced or not checked.
EC numbers: 1.1.1

The same reaction in each source database:
- SABIO-RK 14994: H+ + NADPH + Arabinose = NADP+ + Arabitol
